Enoxacin
Homo sapiens, Comparative Toxicogenomics Database, MeSH D015365

Enoxacin results in decreased activity of protein:
- CYP1A2 (PMID 15905806)

Enoxacin binds to protein:
- KCNH2 (PMID 34058295)

Interactions in context:
- Enoxacin inhibits the reaction [CYP1A2 protein affects the metabolism of Fluvoxamine] (PMID 15905806)
- Enoxacin inhibits the reaction [CYP1A2 protein results in increased metabolism of Tacrine] (PMID 7946932)
- NADP promotes the reaction [Enoxacin inhibits the reaction [CYP1A2 protein results in increased metabolism of Tacrine]] (PMID 7946932)
- Enoxacin inhibits the reaction [GSTP1 protein results in increased metabolism of 1-chloro-2,4-dinitrobenzene-glutathione conjugate] (PMID 23769903)

Effects on cell and tissue processes:
- Enoxacin results in decreased cellular metabolic process, in Hep G2 Cells (PMID 36617552)
- Enoxacin results in decreased cellular metabolic process, in Hepatocytes, Cell Line, Tumor (PMID 36617552)
- Enoxacin results in increased response to UV-A, in Keratinocytes, Cell Line (PMID 17141480)
- [Enoxacin results in increased response to UV-A] which results in increased activity of CASP3 protein, in Keratinocytes, Cell Line (PMID 17141480)
